RHEA:13665: guanylate cyclase

Enzyme classification: EC 4.6.1.2, guanylate cyclase
Equation: GTP = 3',5'-cyclic GMP + diphosphate
Participants:
- GTP [GTP(4−)]: CHEBI:37565; formula C10H12N5O14P3, charge -4; SMILES Nc1nc2c(ncn2[C@@H]2O[C@H](COP(=O)([O-])OP(=O)([O-])OP(=O)([O-])[O-])[C@@H](O)[C@H]2O)c(=O)[nH]1
- 3',5'-cyclic GMP [3',5'-cyclic GMP(1−)]: CHEBI:57746; formula C10H11N5O7P, charge -1; SMILES Nc1nc2c(ncn2[C@@H]2O[C@@H]3COP(=O)([O-])O[C@H]3[C@H]2O)c(=O)[nH]1
- diphosphate [diphosphate(3−)]: CHEBI:33019; formula HO7P2, charge -3; SMILES O=P([O-])([O-])OP(=O)([O-])O
Reaction SMILES (left to right): NC1=NC2=C(N=CN2[C@@H]2O[C@H](COP(=O)([O-])OP(=O)([O-])OP(=O)([O-])[O-])[C@@H](O)[C@H]2O)C(=O)N1>>NC1=NC2=C(N=CN2[C@@H]2O[C@@H]3COP(=O)([O-])O[C@H]3[C@H]2O)C(=O)N1.O=P([O-])([O-])OP(=O)([O-])O
Status: approved, chemically balanced.
Gene Ontology function: GO:0004383 guanylate cyclase activity
Cross-references: EcoCyc GUANYLCYC-RXN; MetaCyc GUANYLCYC-RXN; Reactome R-HSA-392152.5; Reactome R-HSA-74885.3; KEGG R00434

Enzymes curated in Swiss-Prot (94 proteins, 20 organisms):
- Arabidopsis thaliana (Mouse-ear cress): GC1, Guanylyl cyclase 1 (Q8L870; experimental; PMID:12482758); PSKR1, Phytosulfokine receptor 1 (Q9ZVR7; experimental; PMID:21504901)
- Bos taurus (Bovine): GUCY2F, Retinal guanylyl cyclase 2 (O02740; physiological direction left-to-right; experimental; PMID:9175772, PMID:9571173); GUCY1B1, Guanylate cyclase soluble subunit beta-1 (P16068; experimental; PMID:7908439); GUCY1A1, Guanylate cyclase soluble subunit alpha-1 (P19687; physiological direction left-to-right; by similarity); NPR2, Atrial natriuretic peptide receptor 2 (P46197; by similarity); GUCY2D, Retinal guanylyl cyclase 1 (P55203; physiological direction left-to-right; experimental; PMID:8102054)
- Caenorhabditis elegans: gcy-25, Receptor-type guanylate cyclase gcy-25 (A0A078BQP2; by similarity); odr-1, Receptor-type guanylate cyclase gcy-10 (B1Q257; by similarity); gcy-9, Receptor-type guanylate cyclase gcy-9 (E7EAU8; by similarity); gcy-23, Receptor-type guanylate cyclase gcy-23 (G5EEE9; by similarity); gcy-18, Receptor-type guanylate cyclase gcy-18 (G5EFQ0; by similarity); gcy-7, Receptor-type guanylate cyclase gcy-7 (H2L002; by similarity); gcy-6, Receptor-type guanylate cyclase gcy-6 (N1NVB7; by similarity); gcy-35, Soluble guanylate cyclase gcy-35 (O02298); gcy-19, Receptor-type guanylate cyclase gcy-19 (O16544; by similarity); gcy-21, Receptor-type guanylate cyclase gcy-21 (O16715; by similarity); gcy-29, Receptor-type guanylate cyclase gcy-29 (O62026; by similarity); gcy-20, Receptor-type guanylate cyclase gcy-20 (O62179; by similarity); gcy-33, Soluble guanylate cyclase gcy-33 (P90895); gcy-15, Receptor-type guanylate cyclase gcy-15 (P91550; by similarity); gcy-34, Soluble guanylate cyclase gcy-34 (P92006); gcy-1, Receptor-type guanylate cyclase gcy-1 (Q09435; by similarity); gcy-3, Receptor-type guanylate cyclase gcy-3 (Q10028; by similarity); gcy-11, Receptor-type guanylate cyclase gcy-11 (Q18331; by similarity); gcy-12, Receptor-type guanylate cyclase gcy-12 (Q19187; experimental; PMID:9096403); gcy-13, Receptor-type guanylate cyclase gcy-13 (Q19768; by similarity); gcy-14, Receptor-type guanylate cyclase gcy-14 (Q23310; by similarity); gcy-4, Receptor-type guanylate cyclase gcy-4 (Q23681; by similarity); gcy-5, Receptor-type guanylate cyclase gcy-5 (Q23682; by similarity); gcy-37, Soluble guanylate cyclase gcy-37 (Q6DNF3); gcy-36, Soluble guanylate cyclase gcy-36 (Q6DNF4); gcy-32, Soluble guanylate cyclase gcy-32 (Q6DNF7); gcy-31, Soluble guanylate cyclase gcy-31 (Q86C56); gcy-28, Receptor-type guanylate cyclase gcy-28 (Q86GV3; experimental; PMID:9188508); daf-11, Receptor-type guanylate cyclase daf-11 (Q8I4N4; experimental; PMID:24015261); gcy-8, Receptor-type guanylate cyclase gcy-8 (Q9GYQ4; experimental; PMID:27062922); gcy-22, Receptor-type guanylate cyclase gcy-22 (Q9XTY1; by similarity); gcy-27, Receptor-type guanylate cyclase gcy-27 (Q9XU42; by similarity); gcy-17, Receptor-type guanylate cyclase gcy-17 (X5M8U1; by similarity)
- Dictyostelium discoideum (Social amoeba): gca, Guanylyl cyclase, membrane (Q553Y7; physiological direction left-to-right; experimental; PMID:11237875, PMID:11522784, PMID:11777934)
- Drosophila melanogaster (Fruit fly): Gycalpha99B, Head-specific guanylate cyclase (Q07093; physiological direction left-to-right; experimental; PMID:7797526); Gyc32E, Guanylate cyclase 32E (Q07553; curator inference; PMID:8104831); Gyc76C, Receptor-type guanylate cyclase Gyc76C (Q7JQ32; experimental; PMID:24284209); Gyc88E, Soluble guanylate cyclase 88E (Q8INF0; curator inference; PMID:15159437); Gyc89Db, Soluble guanylate cyclase 89Db (Q9VEU5; curator inference; PMID:15159437); Gyc89Da, Soluble guanylate cyclase 89Da (Q9VEU6; curator inference; PMID:15159437)
- Homo sapiens (Human): GUCY1B2, Putative guanylate cyclase soluble subunit beta-2 (O75343; by similarity); NPR1, Atrial natriuretic peptide receptor 1 (P16066; physiological direction left-to-right; experimental; PMID:1672777); NPR2, Atrial natriuretic peptide receptor 2 (P20594; experimental; PMID:26980729); GUCY2C, Guanylyl cyclase C (P25092; physiological direction left-to-right; experimental; PMID:11950846, PMID:23269669, PMID:1718270); GUCY1A2, Guanylate cyclase soluble subunit alpha-2 (P33402; physiological direction left-to-right; experimental; PMID:1683630, PMID:9742221); GUCY2F, Retinal guanylyl cyclase 2 (P51841; physiological direction left-to-right; experimental; PMID:7777544); GUCY1A1, Guanylate cyclase soluble subunit alpha-1 (Q02108; physiological direction left-to-right; experimental; PMID:23505436, PMID:24669844, PMID:9742212); GUCY1B1, Guanylate cyclase soluble subunit beta-1 (Q02153; experimental; PMID:1352257, PMID:23505436, PMID:24669844); GUCY2D, Retinal guanylyl cyclase 1 (Q02846; physiological direction left-to-right; experimental; PMID:15123990, PMID:21928830, PMID:26100624, PMID:30319355, PMID:35328663, PMID:7912093, PMID:9600905)
- Micromonospora echinofusca: pycC, Uridylate cyclase (A0A1C5G2V9; experimental; PMID:34644530)
- Mus musculus (Mouse): Gucy2d, Guanylate cyclase D (A0A0U1RPR8; by similarity); Gucy1a2, Guanylate cyclase soluble subunit alpha-2 (F8VQK3; physiological direction left-to-right; by similarity); Gucy1b1, Guanylate cyclase soluble subunit beta-1 (O54865; by similarity); Npr1, Atrial natriuretic peptide receptor 1 (P18293; physiological direction left-to-right; by similarity); Gucy2e, Retinal guanylyl cyclase 1 (P52785; physiological direction left-to-right; experimental; PMID:21598940); Gucy2c, Guanylyl cyclase C (Q3UWA6; physiological direction left-to-right; by similarity); Gucy2f, Retinal guanylyl cyclase 2 (Q5SDA5; physiological direction left-to-right; by similarity); Gucy2g, Guanylate cyclase 2G (Q6TL19; physiological direction left-to-right; experimental; PMID:14713286); Npr2, Atrial natriuretic peptide receptor 2 (Q6VVW5; by similarity); Gucy1b2, Guanylate cyclase soluble subunit beta-2 (Q8BXH3; by similarity); Gucy1a1, Guanylate cyclase soluble subunit alpha-1 (Q9ERL9; physiological direction left-to-right; by similarity)
- Plasmodium falciparum (isolate 3D7): GCbeta, Guanylate cyclase beta (Q8IDA0; experimental; PMID:10747978, PMID:11703675, PMID:18452584); GCalpha, Guanylate cyclase alpha (Q8IHY1; curator inference; PMID:33500341)
- Propioniciclava tarda: pycC, Uridylate cyclase (A0A4V2JTK3; experimental; PMID:34644530)
- Rattus norvegicus (Rat): Npr2, Atrial natriuretic peptide receptor 2 (P16067; by similarity); Npr1, Atrial natriuretic peptide receptor 1 (P18910; physiological direction left-to-right; by similarity); Gucy1a1, Guanylate cyclase soluble subunit alpha-1 (P19686; physiological direction left-to-right; by similarity); Gucy1b1, Guanylate cyclase soluble subunit beta-1 (P20595; by similarity); Gucy1b2, Guanylate cyclase soluble subunit beta-2 (P22717; experimental; PMID:11406623); Gucy2c, Guanylyl cyclase C (P23897; physiological direction left-to-right; experimental; PMID:1701694); Gucy2d, Guanylate cyclase 2D (P51839; experimental; PMID:11580282, PMID:18178149); Gucy2e, Retinal guanylyl cyclase 1 (P51840; physiological direction left-to-right; experimental; PMID:7831337); Gucy2f, Retinal guanylyl cyclase 2 (P51842; physiological direction left-to-right; experimental; PMID:7831337); Gucy2g, Guanylate cyclase 2G (P55205; physiological direction left-to-right; by similarity); Gucy1a2, Guanylate cyclase soluble subunit alpha-2 (Q9WVI4; physiological direction left-to-right; curator inference; PMID:11121588)
- Anguilla japonica (Japanese eel): npr2, Atrial natriuretic peptide receptor 2 (P55202; by similarity)
- Arbacia punctulata (Punctuate sea urchin): Resact receptor (P11528)
- Caenorhabditis briggsae: gcy-4, Receptor-type guanylate cyclase gcy-4 (A8WPG9; by similarity); gcy-19, Receptor-type guanylate cyclase gcy-19 (A8XQC7; by similarity)
- Canis lupus familiaris (Dog) (Canis familiaris): GUCY2D, Retinal guanylyl cyclase 1 (O19179; physiological direction left-to-right; by similarity); GUCY1B1, Guanylate cyclase soluble subunit beta-1 (Q4ZHR9; by similarity); GUCY1A1, Guanylate cyclase soluble subunit alpha-1 (Q4ZHS0; physiological direction left-to-right; by similarity)
- Cavia porcellus (Guinea pig): GUCY2C, Guanylyl cyclase C (P70106; physiological direction left-to-right; by similarity)
- Plasmodium berghei (strain Anka): GCbeta, Guanylate cyclase beta (A0A509APX1; by similarity)
- Strongylocentrotus purpuratus (Purple sea urchin): Speract receptor (P16065)
- Sus scrofa (Pig): GUCY2C, Guanylyl cyclase C (P55204; physiological direction left-to-right; by similarity)
- Toxoplasma gondii (strain ATCC 50853 / GT1): GC, Guanylate cyclase (S7VVK4; curator inference; PMID:30742070, PMID:30992368, PMID:31235476)

Literature: PMID:4982201, PMID:8102054, PMID:9600905, PMID:7912093, PMID:11777934, PMID:11580282, PMID:21504901, PMID:21928830, PMID:235291
